A KEGG ortholog group

Functional classification:
- KEGG Orthology (KO) > Brite Hierarchies > Protein families: signaling and cellular processes > Domain-containing proteins not elsewhere classified
- Domain-containing proteins not elsewhere classified > Src homology (SH) domain-containing proteins > Other SH2 and SH3-containing proteins

This ortholog is vinexin.
KEGG ortholog K23709
Symbol: SORBS3

Genes in model organisms:
- Homo sapiens (human): SORBS3
- Mus musculus (house mouse): Sorbs3
- Rattus norvegicus (rat): Sorbs3
- Danio rerio (zebrafish): sorbs3

Cross-references:
- GO: 0017166

References:
- Kioka N et al. Vinexin: a novel vinculin-binding protein with multiple SH3 domains enhances actin cytoskeletal organization. J Cell Biol 144:59-69 (1999) PMID:9885244
